# C1y-C2x:O1a-*:C1y+C1y-C2x+C5x; C1y-C2x:O2x-*:C1b+C1y-C1x+C2x; C1y-C5x:*-*:C1y+C5x+O1a-C2x+C1z+O5x; C5x-C1z:*-O2x:C1x+C1y+O5x-C1b+C5x+O1a; O1a-O2x:*-C1z:C1b-C1x; O2x-O1a:C1y-*:C1x-C1b
KEGG reaction class RC02608 (atom-type changes at the reaction centre, the different atoms and the matched atoms)

Substrate-product pairs
- 1,5-Anhydro-D-fructose / 2-Hydroxy-2-(hydroxymethyl)-2H-pyran-3(6H)-one

Reactions
- 1,5-Anhydro-D-fructose <=> 2-Hydroxy-2-(hydroxymethyl)-2H-pyran-3(6H)-one + H2O (R09696)
